Ortholog: Zierdtviridae DNA primase
KEGG ortholog K27336
